A model of KCNQ1/KCNE1 function in embryogenesis
Modulation of potassium channel function confers a hyperproliferative invasive phenotype on embryonic stem cells. Junji Morokuma, et al. Proc Natl Acad Sci U S A. 2008 Oct 28;105(43):16608-16613. PMC2575467, F5

A model of KCNQ1/KCNE1 function in embryogenesis. (A) A parsimonious model of the data proposes that KCNE1 modifies the function of KCNQ1, which up-regulates Sox10 and its downstream targets, such as XSlug. These factors are known to be necessary and sufficient for the observed up-regulation of proliferation, change in cell shape, and induction of invasive migration behavior in melanocytes. (B) Embryonic regions expressing KCNE1 induce up-regulation of key transcription factors, such as Sox10 and Slug, in other cells in the neural crest population, which confers upon them a hyperproliferative, invasive phenotype. This illustrates a non-cell-autonomous mechanism by which ion flows are transduced into canonical transcription cascades that control cell behavior. Black dashed lines indicate migration of hyperproliferating offspring of the target (green) cell. The original event takes place in the cell expressing KCNE1 (blue), which does not itself contribute all of the proliferative offspring. The target cell may induce the XSox10 pathway in neighbors by conventional biochemical signals (e.g., BMPs, FGFs, and WNTs). The direct biophysical interaction occurs in the target cell, where KCNE1-mediated loss of membrane polarization is relayed to the downstream signaling machinery by cell-autonomous mechanisms.

Possible Homo sapiens genes, matched automatically to the figure's text: KCNE1, KCNQ1, SOX10, MITF
